quinolin-6-ol (cpd33636) in ModelSEED biochemistry

formula C9H7NO, charge 0, mass 145.16; SMILES Oc1ccc2ncccc2c1; InChIKey OVYWMEWYEJLIER-UHFFFAOYSA-N

Synonyms: 6-Chinolinol; 6-Hydroxyquinoline; 6-Quinolinol

MetaCyc CPD-15129; ChEBI 48994

Consumed in:
- H2O + Acceptor + quinolin-6-ol <=> Donor-H2 + 6-hydroxyquinolin-2(1H)-one (rxn42358)
- H2O + Sulfur-Acceptors + quinolin-6-ol <=> 2 H+ + Donor-H2 + 6-hydroxyquinolin-2(1H)-one (rxn49718)